Candidate Homo sapiens genes, from OCR of the figure and alias matching: TLR4, MYD88, TBK1, IRF3

Caption: Signaling model for IP-10 production induced by MRP8/MRP14. As an important DAMP molecule, MRP8/MRP14 activates TLR4 and its downstream TRIF, and then promotes the activation of both IKKα/β-NF-κB and TBK1-IKKε-IRF3 pathway, initiating the production of IP-10 in monocytes/macrophages. As a chemoattractant, IP-10 attracts CXCR3+ lymphocytes to the infection/injury sites, which establishes an in vivo role for IP-10 in MRP8/MRP14-regulated immune responses.
Paper: Injury-induced MRP8/MRP14 stimulates IP-10/CXCL10 in monocytes/macrophages. Juan Wang, et al. FASEB J. 2015 Jan;29(1):250-262. PMC4285539, F9
Pathway figure: Signaling model for IP-10 production induced by MRP8/MRP14
